Organism: Mycolicibacterium smegmatis (Mycobacterium smegmatis)

Sub-pathway: L-threonine from L-aspartate
Step 1 of 5: Aspartokinase, gene ask, UniProt P41403, EC 2.7.2.4
  L-aspartate + ATP = 4-phospho-L-aspartate + ADP [RHEA:23776]
  Regulation: Feedback inhibition by lysine and threonine.
Step 2 of 5: Aspartate-semialdehyde dehydrogenase, gene asd, UniProt P41404, EC 1.2.1.11
  L-aspartate 4-semialdehyde + phosphate + NADP(+) = 4-phospho-L-aspartate + NADPH + H(+) [RHEA:24284]
  Function: Catalyzes the NADPH-dependent formation of L-aspartate-semialdehyde (L-ASA) by the reductive dephosphorylation of L-aspartyl-4-phosphate.
  Evidence for the pathway: by sequence model

Pathway: L-threonine biosynthesis (amino-acid biosynthesis) in Mycolicibacterium smegmatis (Mycobacterium smegmatis).
